Zbtb17 (zinc finger and BTB domain containing 17)
Mus musculus, TRRUST v2

Content: regulatory links found by sentence-based text mining and checked by hand

Activated targets (1):
- Slc11a1 (solute carrier family 11 (proton-coupled divalent metal ion transporters), member 1): PMID 12840021

Repressed targets (1):
- Mapk8 (mitogen-activated protein kinase 8): PMID 19815509
